A drug group

[Class]
* Neuropsychiatric agent
* DG01491  Muscarinic cholinergic receptor antagonist
* DG01745  Anticholinergic antiparkinson agent
* DG01967  Antiparkinson agent

Name of this drug group: Trihexyphenidyl
KEGG drug group DG00851

[Members]
* D08638  Trihexyphenidyl (INN)
* D00787  Trihexyphenidyl hydrochloride (JP19/USP)  <JP/US>

[Comment]
* ATC code: N04AA01
